MNXR193395: short-chain 2-methylacyl-CoA dehydrogenase

Reaction: (2E)-2-propylpent-2-enoyl-CoA (MNXM1119495) + a reduced electron-transfer flavoprotein (MNXM2229) = valproyl-CoA (MNXM1364600) + an oxidized electron-transfer flavoprotein (MNXM53428)
Not balanced or not checked.
Compounds:
- (2E)-2-propylpent-2-enoyl-CoA (MNXM1119495; chebi:156458), C29H44N7O17P3S, charge -4, SMILES CC/C=C(\CCC)C(=O)SCCNC(=O)CCNC(=O)[C@H](O)C(C)(C)COP(=O)([O-])OP(=O)([O-])OC[C@H]1O[C@@H](N2C=NC3=C2N=CN=C3N)[C@H](O)[C@@H]1OP(=O)([O-])[O-]
- a reduced electron-transfer flavoprotein (MNXM2229; metacycM:ETF-Reduced), C13H13N4O2*, charge 0, SMILES [*]CN1C2=C(C=C(C)C(C)=C2)NC2=C1NC(=O)NC2=O
- valproyl-CoA (MNXM1364600; chebi:156457), C29H46N7O17P3S, charge -4, SMILES CCCC(CCC)C(=O)SCCNC(=O)CCNC(=O)[C@H](O)C(C)(C)COP(=O)([O-])OP(=O)([O-])OC[C@H]1O[C@@H](N2C=NC3=C2N=CN=C3N)[C@H](O)[C@@H]1OP(=O)([O-])[O-]
- an oxidized electron-transfer flavoprotein (MNXM53428; metacycM:ETF-Oxidized), C13H10N4O2*, charge -1, SMILES [*]CN1C2=CC(C)=C(C)C=C2N=C2C(=O)[N-]C(=O)N=C21
EC numbers: 1.3.8.5 (short-chain 2-methylacyl-CoA dehydrogenase)

The same reaction in each source database:
- MetaCyc RXN-21765: valproyl-CoA + an oxidized electron-transfer flavoprotein + H+ => (2E)-2-propylpent-2-enoyl-CoA + a reduced electron-transfer flavoprotein
